Heterotrimeric GPCR signaling pathway (through G alpha q, PLC beta and ERK cascade) ( GPCR signaling (G alpha q) ) (part 6 of 14)
Source: INOH, through Pathway Commons. Organism: Homo sapiens.
Pathway Commons derived these pairs by rule from the database's reactions. Any PMIDs belong to those reactions, and may not test the pair. Where INOH names a whole class, such as kinases, every member is listed, tested or not.

Binary relations derived from the pathway's reactions:
Found in complexes with one another: DRD4, SST [PMID 14734786].
Found in complexes with one another: DRD4, TAC1 [PMID 14734786].
Found in complexes with one another: DRD4, TAC3 [PMID 14734786].
Found in complexes with one another: DRD4, TGFA [PMID 14734786].
Found in complexes with one another: DRD4, TGFB1 [PMID 14734786].
Found in complexes with one another: DRD4, TGFB2 [PMID 14734786].
Found in complexes with one another: DRD4, TGFB3 [PMID 14734786].
Found in complexes with one another: DRD4, THPO [PMID 14734786].
Found in complexes with one another: DRD4, TNF [PMID 14734786].
Found in complexes with one another: DRD4, TNFSF10 [PMID 14734786].
Found in complexes with one another: DRD4, TRH [PMID 14734786].
Found in complexes with one another: DRD4, TSHB [PMID 14734786].
Found in complexes with one another: DRD4, TXLNA [PMID 14734786].
Found in complexes with one another: DRD4, VEGFA [PMID 14734786].
Found in complexes with one another: DRD4, VEGFB [PMID 14734786].
Found in complexes with one another: DRD4, VEGFC [PMID 14734786].
Found in complexes with one another: DRD4, VEGFD [PMID 14734786].
Found in complexes with one another: DRD4, VIP [PMID 14734786].
Found in complexes with one another: DRD4, WNT1 [PMID 14734786].
Found in complexes with one another: DRD4, WNT10A [PMID 14734786].
Found in complexes with one another: DRD4, WNT10B [PMID 14734786].
Found in complexes with one another: DRD4, WNT11 [PMID 14734786].
Found in complexes with one another: DRD4, WNT16 [PMID 14734786].
Found in complexes with one another: DRD4, WNT2 [PMID 14734786].
Found in complexes with one another: DRD4, WNT2B [PMID 14734786].
Found in complexes with one another: DRD4, WNT3 [PMID 14734786].
Found in complexes with one another: DRD4, WNT3A [PMID 14734786].
Found in complexes with one another: DRD4, WNT4 [PMID 14734786].
Found in complexes with one another: DRD4, WNT5A [PMID 14734786].
Found in complexes with one another: DRD4, WNT5B [PMID 14734786].
Found in complexes with one another: DRD4, WNT6 [PMID 14734786].
Found in complexes with one another: DRD4, WNT7A [PMID 14734786].
Found in complexes with one another: DRD4, WNT7B [PMID 14734786].
Found in complexes with one another: DRD4, WNT8A [PMID 14734786].
Found in complexes with one another: DRD4, WNT8B [PMID 14734786].
Found in complexes with one another: DRD4, WNT9A [PMID 14734786].
Found in complexes with one another: DRD4, WNT9B [PMID 14734786].
Found in complexes with one another: DRD5, GNAQ, GNB3, GNGT2 [PMID 14734786].
Found in complexes with one another: DRD5, GNB5 [PMID 14734786].
Found in complexes with one another: AGT, DRD5 [PMID 14734786].
Found in complexes with one another: AREG, DRD5 [PMID 14734786].
Found in complexes with one another: AVP, DRD5 [PMID 14734786].
Found in complexes with one another: BDNF, DRD5 [PMID 14734786].
Found in complexes with one another: BMP10, DRD5 [PMID 14734786].
Found in complexes with one another: BMP15, DRD5 [PMID 14734786].
Found in complexes with one another: BMP2, DRD5 [PMID 14734786].
Found in complexes with one another: BMP3, DRD5 [PMID 14734786].
Found in complexes with one another: BMP4, DRD5 [PMID 14734786].
Found in complexes with one another: BMP5, DRD5 [PMID 14734786].
Found in complexes with one another: BMP6, DRD5 [PMID 14734786].
Found in complexes with one another: BMP7, DRD5 [PMID 14734786].
Found in complexes with one another: BMP8B, DRD5 [PMID 14734786].
Found in complexes with one another: BTC, DRD5 [PMID 14734786].
Found in complexes with one another: CALCA, DRD5 [PMID 14734786].
Found in complexes with one another: CALCB, DRD5 [PMID 14734786].
Found in complexes with one another: CCK, DRD5 [PMID 14734786].
Found in complexes with one another: CD40LG, DRD5 [PMID 14734786].
Found in complexes with one another: CD80, DRD5 [PMID 14734786].
Found in complexes with one another: CD86, DRD5 [PMID 14734786].
Found in complexes with one another: CGA, DRD5 [PMID 14734786].
Found in complexes with one another: CRH, DRD5 [PMID 14734786].
Found in complexes with one another: CSF2, DRD5 [PMID 14734786].
Found in complexes with one another: CSF3, DRD5 [PMID 14734786].
Found in complexes with one another: CXCL8, DRD5 [PMID 14734786].
Found in complexes with one another: DBI, DRD5 [PMID 14734786].
Found in complexes with one another: DHH, DRD5 [PMID 14734786].
Found in complexes with one another: DLL1, DRD5 [PMID 14734786].
Found in complexes with one another: DLL3, DRD5 [PMID 14734786].
Found in complexes with one another: DLL4, DRD5 [PMID 14734786].
Found in complexes with one another: DRD5, EDN1 [PMID 14734786].
Found in complexes with one another: DRD5, EDN2 [PMID 14734786].
Found in complexes with one another: DRD5, EDN3 [PMID 14734786].
Found in complexes with one another: DRD5, EGF [PMID 14734786].
Found in complexes with one another: DRD5, EPO [PMID 14734786].
Found in complexes with one another: DRD5, EREG [PMID 14734786].
Found in complexes with one another: DRD5, FASLG [PMID 14734786].
Found in complexes with one another: DRD5, FGF1 [PMID 14734786].
Found in complexes with one another: DRD5, FGF10 [PMID 14734786].
Found in complexes with one another: DRD5, FGF11 [PMID 14734786].
Found in complexes with one another: DRD5, FGF13 [PMID 14734786].
Found in complexes with one another: DRD5, FGF14 [PMID 14734786].
Found in complexes with one another: DRD5, FGF16 [PMID 14734786].
Found in complexes with one another: DRD5, FGF17 [PMID 14734786].
Found in complexes with one another: DRD5, FGF18 [PMID 14734786].
Found in complexes with one another: DRD5, FGF19 [PMID 14734786].
Found in complexes with one another: DRD5, FGF2 [PMID 14734786].
Found in complexes with one another: DRD5, FGF20 [PMID 14734786].
Found in complexes with one another: DRD5, FGF21 [PMID 14734786].
Found in complexes with one another: DRD5, FGF22 [PMID 14734786].
Found in complexes with one another: DRD5, FGF23 [PMID 14734786].
Found in complexes with one another: DRD5, FGF3 [PMID 14734786].
Found in complexes with one another: DRD5, FGF4 [PMID 14734786].
Found in complexes with one another: DRD5, FGF5 [PMID 14734786].
Found in complexes with one another: DRD5, FGF6 [PMID 14734786].
Found in complexes with one another: DRD5, FGF7 [PMID 14734786].
Found in complexes with one another: DRD5, FGF8 [PMID 14734786].
Found in complexes with one another: DRD5, FGF9 [PMID 14734786].
Found in complexes with one another: DRD5, FSHB [PMID 14734786].
Found in complexes with one another: DRD5, GAL [PMID 14734786].
Found in complexes with one another: DRD5, GAST [PMID 14734786].
Found in complexes with one another: DRD5, GCG [PMID 14734786].
Found in complexes with one another: DRD5, GDF10 [PMID 14734786].
Found in complexes with one another: DRD5, GDF11 [PMID 14734786].
Found in complexes with one another: DRD5, GDF2 [PMID 14734786].
Found in complexes with one another: DRD5, GDF3 [PMID 14734786].
Found in complexes with one another: DRD5, GDF5 [PMID 14734786].
Found in complexes with one another: DRD5, GDF6 [PMID 14734786].
Found in complexes with one another: DRD5, GDF7 [PMID 14734786].
Found in complexes with one another: DRD5, GDF9 [PMID 14734786].
Found in complexes with one another: DRD5, GDNF [PMID 14734786].
Found in complexes with one another: DRD5, GH1 [PMID 14734786].
Found in complexes with one another: DRD5, GHRH [PMID 14734786].
Found in complexes with one another: DRD5, GIP [PMID 14734786].
Found in complexes with one another: DRD5, GNRH1 [PMID 14734786].
Found in complexes with one another: DRD5, GRP [PMID 14734786].
Found in complexes with one another: DRD5, HBEGF [PMID 14734786].
Found in complexes with one another: DRD5, HGF [PMID 14734786].
Found in complexes with one another: DRD5, IFNA1 [PMID 14734786].
Found in complexes with one another: DRD5, IFNA10 [PMID 14734786].
Found in complexes with one another: DRD5, IFNA13 [PMID 14734786].
Found in complexes with one another: DRD5, IFNA14 [PMID 14734786].
Found in complexes with one another: DRD5, IFNA16 [PMID 14734786].
Found in complexes with one another: DRD5, IFNA17 [PMID 14734786].
Found in complexes with one another: DRD5, IFNA2 [PMID 14734786].
Found in complexes with one another: DRD5, IFNA21 [PMID 14734786].
Found in complexes with one another: DRD5, IFNA4 [PMID 14734786].
Found in complexes with one another: DRD5, IFNA5 [PMID 14734786].
Found in complexes with one another: DRD5, IFNA6 [PMID 14734786].
Found in complexes with one another: DRD5, IFNA7 [PMID 14734786].
Found in complexes with one another: DRD5, IFNA8 [PMID 14734786].
Found in complexes with one another: DRD5, IFNB1 [PMID 14734786].
Found in complexes with one another: DRD5, IFNG [PMID 14734786].
Found in complexes with one another: DRD5, IFNW1 [PMID 14734786].
Found in complexes with one another: DRD5, IGF1 [PMID 14734786].
Found in complexes with one another: DRD5, IGF2 [PMID 14734786].
Found in complexes with one another: DRD5, IHH [PMID 14734786].
Found in complexes with one another: DRD5, IL10 [PMID 14734786].
Found in complexes with one another: DRD5, IL11 [PMID 14734786].
Found in complexes with one another: DRD5, IL12A [PMID 14734786].
Found in complexes with one another: DRD5, IL12B [PMID 14734786].
Found in complexes with one another: DRD5, IL13 [PMID 14734786].
Found in complexes with one another: DRD5, IL15 [PMID 14734786].
Found in complexes with one another: DRD5, IL16 [PMID 14734786].
Found in complexes with one another: DRD5, IL17A [PMID 14734786].
Found in complexes with one another: DRD5, IL18 [PMID 14734786].
Found in complexes with one another: DRD5, IL1A [PMID 14734786].
Found in complexes with one another: DRD5, IL1B [PMID 14734786].
Found in complexes with one another: DRD5, IL3 [PMID 14734786].
Found in complexes with one another: DRD5, IL4 [PMID 14734786].
Found in complexes with one another: DRD5, IL5 [PMID 14734786].
Found in complexes with one another: DRD5, IL6 [PMID 14734786].
Found in complexes with one another: DRD5, IL7 [PMID 14734786].
Found in complexes with one another: DRD5, IL9 [PMID 14734786].
Found in complexes with one another: DRD5, INHA [PMID 14734786].
Found in complexes with one another: DRD5, INHBA [PMID 14734786].
Found in complexes with one another: DRD5, INHBB [PMID 14734786].
Found in complexes with one another: DRD5, INHBC [PMID 14734786].
Found in complexes with one another: DRD5, INHBE [PMID 14734786].
Found in complexes with one another: DRD5, INS [PMID 14734786].
Found in complexes with one another: DRD5, JAG1 [PMID 14734786].
Found in complexes with one another: DRD5, JAG2 [PMID 14734786].
Found in complexes with one another: DRD5, KITLG [PMID 14734786].
Found in complexes with one another: DRD5, KNG1 [PMID 14734786].
Found in complexes with one another: DRD5, LEP [PMID 14734786].
Found in complexes with one another: DRD5, LHB [PMID 14734786].
Found in complexes with one another: DRD5, LIF [PMID 14734786].
Found in complexes with one another: DRD5, LTA [PMID 14734786].
Found in complexes with one another: DRD5, MLN [PMID 14734786].
Found in complexes with one another: DRD5, MSTN [PMID 14734786].
Found in complexes with one another: DRD5, NDP [PMID 14734786].
Found in complexes with one another: DRD5, NGF [PMID 14734786].
Found in complexes with one another: DRD5, NODAL [PMID 14734786].
Found in complexes with one another: DRD5, NPPA [PMID 14734786].
Found in complexes with one another: DRD5, NPY [PMID 14734786].
Found in complexes with one another: DRD5, NRG1 [PMID 14734786].
Found in complexes with one another: DRD5, NRG2 [PMID 14734786].
Found in complexes with one another: DRD5, NRG3 [PMID 14734786].
Found in complexes with one another: DRD5, NRG4 [PMID 14734786].
Found in complexes with one another: DRD5, NTF3 [PMID 14734786].
Found in complexes with one another: DRD5, NTF4 [PMID 14734786].
Found in complexes with one another: DRD5, OXT [PMID 14734786].
Found in complexes with one another: DRD5, PDGFA [PMID 14734786].
Found in complexes with one another: DRD5, PDGFB [PMID 14734786].
Found in complexes with one another: DRD5, POMC [PMID 14734786].
Found in complexes with one another: DRD5, PPY [PMID 14734786].
Found in complexes with one another: DRD5, PRL [PMID 14734786].
Found in complexes with one another: DRD5, PRLH [PMID 14734786].
Found in complexes with one another: DRD5, PYY [PMID 14734786].
Found in complexes with one another: DRD5, SCT [PMID 14734786].
Found in complexes with one another: DRD5, SHH [PMID 14734786].
Found in complexes with one another: DRD5, SST [PMID 14734786].
Found in complexes with one another: DRD5, TAC1 [PMID 14734786].
Found in complexes with one another: DRD5, TAC3 [PMID 14734786].
Found in complexes with one another: DRD5, TGFA [PMID 14734786].
Found in complexes with one another: DRD5, TGFB1 [PMID 14734786].
Found in complexes with one another: DRD5, TGFB2 [PMID 14734786].
Found in complexes with one another: DRD5, TGFB3 [PMID 14734786].
Found in complexes with one another: DRD5, THPO [PMID 14734786].
Found in complexes with one another: DRD5, TNF [PMID 14734786].
Found in complexes with one another: DRD5, TNFSF10 [PMID 14734786].
Found in complexes with one another: DRD5, TRH [PMID 14734786].
Found in complexes with one another: DRD5, TSHB [PMID 14734786].
Found in complexes with one another: DRD5, TXLNA [PMID 14734786].
Found in complexes with one another: DRD5, VEGFA [PMID 14734786].
Found in complexes with one another: DRD5, VEGFB [PMID 14734786].
Found in complexes with one another: DRD5, VEGFC [PMID 14734786].
Found in complexes with one another: DRD5, VEGFD [PMID 14734786].
Found in complexes with one another: DRD5, VIP [PMID 14734786].
Found in complexes with one another: DRD5, WNT1 [PMID 14734786].
Found in complexes with one another: DRD5, WNT10A [PMID 14734786].
Found in complexes with one another: DRD5, WNT10B [PMID 14734786].
Found in complexes with one another: DRD5, WNT11 [PMID 14734786].
Found in complexes with one another: DRD5, WNT16 [PMID 14734786].
Found in complexes with one another: DRD5, WNT2 [PMID 14734786].
Found in complexes with one another: DRD5, WNT2B [PMID 14734786].
Found in complexes with one another: DRD5, WNT3 [PMID 14734786].
Found in complexes with one another: DRD5, WNT3A [PMID 14734786].
Found in complexes with one another: DRD5, WNT4 [PMID 14734786].
Found in complexes with one another: DRD5, WNT5A [PMID 14734786].
Found in complexes with one another: DRD5, WNT5B [PMID 14734786].
Found in complexes with one another: DRD5, WNT6 [PMID 14734786].
Found in complexes with one another: DRD5, WNT7A [PMID 14734786].
Found in complexes with one another: DRD5, WNT7B [PMID 14734786].
Found in complexes with one another: DRD5, WNT8A [PMID 14734786].
Found in complexes with one another: DRD5, WNT8B [PMID 14734786].
Found in complexes with one another: DRD5, WNT9A [PMID 14734786].
Found in complexes with one another: DRD5, WNT9B [PMID 14734786].
Found in complexes with one another: FZD1, GNAQ, GNB3, GNGT2 [PMID 14734786].
Found in complexes with one another: FZD1, GNB5 [PMID 14734786].
Found in complexes with one another: AGT, FZD1 [PMID 14734786].
Found in complexes with one another: AREG, FZD1 [PMID 14734786].
Found in complexes with one another: AVP, FZD1 [PMID 14734786].
Found in complexes with one another: BDNF, FZD1 [PMID 14734786].
Found in complexes with one another: BMP10, FZD1 [PMID 14734786].
Found in complexes with one another: BMP15, FZD1 [PMID 14734786].
Found in complexes with one another: BMP2, FZD1 [PMID 14734786].
Found in complexes with one another: BMP3, FZD1 [PMID 14734786].
Found in complexes with one another: BMP4, FZD1 [PMID 14734786].
Found in complexes with one another: BMP5, FZD1 [PMID 14734786].
Found in complexes with one another: BMP6, FZD1 [PMID 14734786].
Found in complexes with one another: BMP7, FZD1 [PMID 14734786].
Found in complexes with one another: BMP8B, FZD1 [PMID 14734786].
Found in complexes with one another: BTC, FZD1 [PMID 14734786].
Found in complexes with one another: CALCA, FZD1 [PMID 14734786].
Found in complexes with one another: CALCB, FZD1 [PMID 14734786].
Found in complexes with one another: CCK, FZD1 [PMID 14734786].
Found in complexes with one another: CD40LG, FZD1 [PMID 14734786].
Found in complexes with one another: CD80, FZD1 [PMID 14734786].
Found in complexes with one another: CD86, FZD1 [PMID 14734786].
Found in complexes with one another: CGA, FZD1 [PMID 14734786].
Found in complexes with one another: CRH, FZD1 [PMID 14734786].
Found in complexes with one another: CSF2, FZD1 [PMID 14734786].
Found in complexes with one another: CSF3, FZD1 [PMID 14734786].
Found in complexes with one another: CXCL8, FZD1 [PMID 14734786].
Found in complexes with one another: DBI, FZD1 [PMID 14734786].
Found in complexes with one another: DHH, FZD1 [PMID 14734786].
Found in complexes with one another: DLL1, FZD1 [PMID 14734786].
Found in complexes with one another: DLL3, FZD1 [PMID 14734786].
Found in complexes with one another: DLL4, FZD1 [PMID 14734786].
Found in complexes with one another: EDN1, FZD1 [PMID 14734786].
Found in complexes with one another: EDN2, FZD1 [PMID 14734786].
Found in complexes with one another: EDN3, FZD1 [PMID 14734786].
Found in complexes with one another: EGF, FZD1 [PMID 14734786].
Found in complexes with one another: EPO, FZD1 [PMID 14734786].
Found in complexes with one another: EREG, FZD1 [PMID 14734786].
Found in complexes with one another: FASLG, FZD1 [PMID 14734786].
Found in complexes with one another: FGF1, FZD1 [PMID 14734786].
Found in complexes with one another: FGF10, FZD1 [PMID 14734786].
Found in complexes with one another: FGF11, FZD1 [PMID 14734786].
Found in complexes with one another: FGF13, FZD1 [PMID 14734786].
Found in complexes with one another: FGF14, FZD1 [PMID 14734786].
Found in complexes with one another: FGF16, FZD1 [PMID 14734786].
Found in complexes with one another: FGF17, FZD1 [PMID 14734786].
Found in complexes with one another: FGF18, FZD1 [PMID 14734786].
Found in complexes with one another: FGF19, FZD1 [PMID 14734786].
Found in complexes with one another: FGF2, FZD1 [PMID 14734786].
Found in complexes with one another: FGF20, FZD1 [PMID 14734786].
Found in complexes with one another: FGF21, FZD1 [PMID 14734786].
Found in complexes with one another: FGF22, FZD1 [PMID 14734786].
Found in complexes with one another: FGF23, FZD1 [PMID 14734786].
Found in complexes with one another: FGF3, FZD1 [PMID 14734786].
Found in complexes with one another: FGF4, FZD1 [PMID 14734786].
Found in complexes with one another: FGF5, FZD1 [PMID 14734786].
Found in complexes with one another: FGF6, FZD1 [PMID 14734786].
Found in complexes with one another: FGF7, FZD1 [PMID 14734786].
Found in complexes with one another: FGF8, FZD1 [PMID 14734786].
Found in complexes with one another: FGF9, FZD1 [PMID 14734786].
Found in complexes with one another: FSHB, FZD1 [PMID 14734786].
Found in complexes with one another: FZD1, GAL [PMID 14734786].
Found in complexes with one another: FZD1, GAST [PMID 14734786].
Found in complexes with one another: FZD1, GCG [PMID 14734786].
Found in complexes with one another: FZD1, GDF10 [PMID 14734786].
Found in complexes with one another: FZD1, GDF11 [PMID 14734786].
Found in complexes with one another: FZD1, GDF2 [PMID 14734786].
Found in complexes with one another: FZD1, GDF3 [PMID 14734786].
Found in complexes with one another: FZD1, GDF5 [PMID 14734786].
Found in complexes with one another: FZD1, GDF6 [PMID 14734786].
Found in complexes with one another: FZD1, GDF7 [PMID 14734786].
Found in complexes with one another: FZD1, GDF9 [PMID 14734786].
Found in complexes with one another: FZD1, GDNF [PMID 14734786].
Found in complexes with one another: FZD1, GH1 [PMID 14734786].
Found in complexes with one another: FZD1, GHRH [PMID 14734786].
Found in complexes with one another: FZD1, GIP [PMID 14734786].
Found in complexes with one another: FZD1, GNRH1 [PMID 14734786].
Found in complexes with one another: FZD1, GRP [PMID 14734786].
Found in complexes with one another: FZD1, HBEGF [PMID 14734786].
Found in complexes with one another: FZD1, HGF [PMID 14734786].
Found in complexes with one another: FZD1, IFNA1 [PMID 14734786].
Found in complexes with one another: FZD1, IFNA10 [PMID 14734786].
Found in complexes with one another: FZD1, IFNA13 [PMID 14734786].
Found in complexes with one another: FZD1, IFNA14 [PMID 14734786].
Found in complexes with one another: FZD1, IFNA16 [PMID 14734786].
Found in complexes with one another: FZD1, IFNA17 [PMID 14734786].
Found in complexes with one another: FZD1, IFNA2 [PMID 14734786].
Found in complexes with one another: FZD1, IFNA21 [PMID 14734786].
Found in complexes with one another: FZD1, IFNA4 [PMID 14734786].
Found in complexes with one another: FZD1, IFNA5 [PMID 14734786].
Found in complexes with one another: FZD1, IFNA6 [PMID 14734786].
Found in complexes with one another: FZD1, IFNA7 [PMID 14734786].
Found in complexes with one another: FZD1, IFNA8 [PMID 14734786].
Found in complexes with one another: FZD1, IFNB1 [PMID 14734786].
Found in complexes with one another: FZD1, IFNG [PMID 14734786].
Found in complexes with one another: FZD1, IFNW1 [PMID 14734786].
Found in complexes with one another: FZD1, IGF1 [PMID 14734786].
Found in complexes with one another: FZD1, IGF2 [PMID 14734786].
Found in complexes with one another: FZD1, IHH [PMID 14734786].
Found in complexes with one another: FZD1, IL10 [PMID 14734786].
Found in complexes with one another: FZD1, IL11 [PMID 14734786].
Found in complexes with one another: FZD1, IL12A [PMID 14734786].
Found in complexes with one another: FZD1, IL12B [PMID 14734786].
Found in complexes with one another: FZD1, IL13 [PMID 14734786].
Found in complexes with one another: FZD1, IL15 [PMID 14734786].
Found in complexes with one another: FZD1, IL16 [PMID 14734786].
Found in complexes with one another: FZD1, IL17A [PMID 14734786].
Found in complexes with one another: FZD1, IL18 [PMID 14734786].
Found in complexes with one another: FZD1, IL1A [PMID 14734786].
Found in complexes with one another: FZD1, IL1B [PMID 14734786].
Found in complexes with one another: FZD1, IL3 [PMID 14734786].
Found in complexes with one another: FZD1, IL4 [PMID 14734786].
Found in complexes with one another: FZD1, IL5 [PMID 14734786].
Found in complexes with one another: FZD1, IL6 [PMID 14734786].
Found in complexes with one another: FZD1, IL7 [PMID 14734786].
Found in complexes with one another: FZD1, IL9 [PMID 14734786].
Found in complexes with one another: FZD1, INHA [PMID 14734786].
Found in complexes with one another: FZD1, INHBA [PMID 14734786].
Found in complexes with one another: FZD1, INHBB [PMID 14734786].
Found in complexes with one another: FZD1, INHBC [PMID 14734786].
Found in complexes with one another: FZD1, INHBE [PMID 14734786].
Found in complexes with one another: FZD1, INS [PMID 14734786].
Found in complexes with one another: FZD1, JAG1 [PMID 14734786].
Found in complexes with one another: FZD1, JAG2 [PMID 14734786].
Found in complexes with one another: FZD1, KITLG [PMID 14734786].
Found in complexes with one another: FZD1, KNG1 [PMID 14734786].
Found in complexes with one another: FZD1, LEP [PMID 14734786].
Found in complexes with one another: FZD1, LHB [PMID 14734786].
Found in complexes with one another: FZD1, LIF [PMID 14734786].
Found in complexes with one another: FZD1, LTA [PMID 14734786].
Found in complexes with one another: FZD1, MLN [PMID 14734786].
Found in complexes with one another: FZD1, MSTN [PMID 14734786].
Found in complexes with one another: FZD1, NDP [PMID 14734786].
Found in complexes with one another: FZD1, NGF [PMID 14734786].
Found in complexes with one another: FZD1, NODAL [PMID 14734786].
Found in complexes with one another: FZD1, NPPA [PMID 14734786].
Found in complexes with one another: FZD1, NPY [PMID 14734786].
Found in complexes with one another: FZD1, NRG1 [PMID 14734786].
Found in complexes with one another: FZD1, NRG2 [PMID 14734786].
Found in complexes with one another: FZD1, NRG3 [PMID 14734786].
Found in complexes with one another: FZD1, NRG4 [PMID 14734786].
Found in complexes with one another: FZD1, NTF3 [PMID 14734786].
Found in complexes with one another: FZD1, NTF4 [PMID 14734786].
Found in complexes with one another: FZD1, OXT [PMID 14734786].
Found in complexes with one another: FZD1, PDGFA [PMID 14734786].
Found in complexes with one another: FZD1, PDGFB [PMID 14734786].
Found in complexes with one another: FZD1, POMC [PMID 14734786].
Found in complexes with one another: FZD1, PPY [PMID 14734786].
Found in complexes with one another: FZD1, PRL [PMID 14734786].
Found in complexes with one another: FZD1, PRLH [PMID 14734786].
Found in complexes with one another: FZD1, PYY [PMID 14734786].
Found in complexes with one another: FZD1, SCT [PMID 14734786].
Found in complexes with one another: FZD1, SHH [PMID 14734786].
Found in complexes with one another: FZD1, SST [PMID 14734786].
Found in complexes with one another: FZD1, TAC1 [PMID 14734786].
Found in complexes with one another: FZD1, TAC3 [PMID 14734786].
Found in complexes with one another: FZD1, TGFA [PMID 14734786].
Found in complexes with one another: FZD1, TGFB1 [PMID 14734786].
Found in complexes with one another: FZD1, TGFB2 [PMID 14734786].
Found in complexes with one another: FZD1, TGFB3 [PMID 14734786].
Found in complexes with one another: FZD1, THPO [PMID 14734786].
Found in complexes with one another: FZD1, TNF [PMID 14734786].
Found in complexes with one another: FZD1, TNFSF10 [PMID 14734786].
Found in complexes with one another: FZD1, TRH [PMID 14734786].
Found in complexes with one another: FZD1, TSHB [PMID 14734786].
Found in complexes with one another: FZD1, TXLNA [PMID 14734786].
Found in complexes with one another: FZD1, VEGFA [PMID 14734786].
Found in complexes with one another: FZD1, VEGFB [PMID 14734786].
Found in complexes with one another: FZD1, VEGFC [PMID 14734786].
Found in complexes with one another: FZD1, VEGFD [PMID 14734786].
Found in complexes with one another: FZD1, VIP [PMID 14734786].
Found in complexes with one another: FZD1, WNT1 [PMID 14734786].
Found in complexes with one another: FZD1, WNT10A [PMID 14734786].
Found in complexes with one another: FZD1, WNT10B [PMID 14734786].
Found in complexes with one another: FZD1, WNT11 [PMID 14734786].
Found in complexes with one another: FZD1, WNT16 [PMID 14734786].
Found in complexes with one another: FZD1, WNT2 [PMID 14734786].
Found in complexes with one another: FZD1, WNT2B [PMID 14734786].
Found in complexes with one another: FZD1, WNT3 [PMID 14734786].
Found in complexes with one another: FZD1, WNT3A [PMID 14734786].
Found in complexes with one another: FZD1, WNT4 [PMID 14734786].
Found in complexes with one another: FZD1, WNT5A [PMID 14734786].
Found in complexes with one another: FZD1, WNT5B [PMID 14734786].
Found in complexes with one another: FZD1, WNT6 [PMID 14734786].
Found in complexes with one another: FZD1, WNT7A [PMID 14734786].
Found in complexes with one another: FZD1, WNT7B [PMID 14734786].
Found in complexes with one another: FZD1, WNT8A [PMID 14734786].
Found in complexes with one another: FZD1, WNT8B [PMID 14734786].
Found in complexes with one another: FZD1, WNT9A [PMID 14734786].
Found in complexes with one another: FZD1, WNT9B [PMID 14734786].
Found in complexes with one another: FZD10, GNAQ, GNB3, GNGT2 [PMID 14734786].
Found in complexes with one another: FZD10, GNB5 [PMID 14734786].
Found in complexes with one another: AGT, FZD10 [PMID 14734786].
Found in complexes with one another: AREG, FZD10 [PMID 14734786].
Found in complexes with one another: AVP, FZD10 [PMID 14734786].
Found in complexes with one another: BDNF, FZD10 [PMID 14734786].
Found in complexes with one another: BMP10, FZD10 [PMID 14734786].
Found in complexes with one another: BMP15, FZD10 [PMID 14734786].
Found in complexes with one another: BMP2, FZD10 [PMID 14734786].
Found in complexes with one another: BMP3, FZD10 [PMID 14734786].